SART1: innate immunity interactions
Curated in InnateDB. Organism: Homo sapiens.

- APP physically associates with SART1 (physical association). protein array, PMID 21832049
- SUZ12 physically associates with SART1 (physical association). anti bait coimmunoprecipitation, epithelial cell, prostate gland, PMID 24457600